lipoate-protein ligase A (putative lipoate--protein ligase, AIM22, LIP3, RRG3, UniProt P47051)

Organism: Saccharomyces cerevisiae S288C
EC: 2.7.7.63

Function
Catalyzes both the ATP-dependent activation of exogenously supplied lipoate to lipoyl-AMP and the transfer of the activated lipoyl onto the lipoyl domains of lipoate-dependent enzymes.

Reactions catalysed
lipoate + Adenosine triphosphate => Pyrophosphate + Lipoyl-AMP
Lipoyl-AMP + apoprotein => Protein N6-(lipoyl)lysine + Adenosine monophosphate